higB regulon
Escherichia coli K-12 MG1655, CoryneRegNet 7

Regulator gene: b3083, ribosome-dependent mRNA interferase toxin HigB

Repressed targets (2):
Operon starting at b3083
  - higA (b3082), antitoxin/DNA-binding transcriptional repressor HigA: experimental (RegulonDB)
  - higB (b3083), ribosome-dependent mRNA interferase toxin HigB: site TCCGTTGACAAATTGGCAA and CATCCGTTGCCAGATTGGCAACGGATG, experimental (RegulonDB)
